Organism: Shouchella clausii (strain KSM-K16) (Alkalihalobacillus clausii)

Sub-pathway: D-fructose 6-phosphate from N-acetylneuraminate
Step 3 of 5: N-acetylmannosamine-6-phosphate 2-epimerase, gene nanE (ABC0712), UniProt Q5WK54, EC 5.1.3.9
  an N-acyl-D-mannosamine 6-phosphate => an N-acyl-D-glucosamine 6-phosphate [RHEA:23932]
  aldehydo-N-acetyl-D-mannosamine 6-phosphate => N-acetyl-D-glucosamine 6-phosphate [RHEA:25257]
  Function: Epimerase involved in the degradation of sialic acid. Converts N-acetylmannosamine-6-phosphate (ManNAc-6-P) to N-acetylglucosamine-6-phosphate (GlcNAc-6-P).
  Evidence for the pathway: by sequence model
Step 5 of 5: Glucosamine-6-phosphate deaminase, gene nagB (ABC1490), UniProt Q5WHY0, EC 3.5.99.6
  alpha-D-glucosamine 6-phosphate + H2O = beta-D-fructose 6-phosphate + NH4(+) [RHEA:12172]
  Evidence for the pathway: by sequence model

Pathway: N-acetylneuraminate degradation (amino-sugar metabolism) in Shouchella clausii (strain KSM-K16) (Alkalihalobacillus clausii).
